Reaction: acetylated Xylan + H2O = acetate + Xylan
Not balanced or not checked.
Compounds:
- acetylated Xylan (MNXM1099642; sabiorkM:30022)
- H2O (WATER; mnx:WATER), H2O, charge 0, SMILES [H]O[H]
- acetate (MNXM26; chebi:30089), C2H3O2, charge -1, SMILES CC(=O)[O-]
- Xylan (MNXM744115; sabiorkM:5192), C10H15O8*5, charge 0, SMILES [*]O[C@@H]1OC[C@@H]([*])[C@H](O)[C@H]1O.[*]O[C@@H]1OC[C@@H]([*])[C@H](O[*])[C@H]1O

The same reaction in each source database:
- SABIO-RK: H2O + acetylated Xylan = Acetate + Xylan

Names: acetylxylan esterase
EC numbers: 3.1.1.72 (acetylxylan esterase)
Source identifiers: SABIO-RK 14215
MetaNetX MNXR172111
